Caption: Proposed biosynthetic pathway of rubratoxin A. Four αKG-NHFe enzymes RbtB, RbtG, RbtE and RbtU catalyze the sequential hydroxylations, converting 234 to 238.
Paper: Recent Examples of α-Ketoglutarate-Dependent Mononuclear Non-Haem Iron Enzymes in Natural Product Biosyntheses. Shu-Shan Gao, et al. Nat Prod Rep. 2018 Aug 15;35(8):792-837. PMC6093783, F26
Pathway figure: Proposed biosynthetic pathway of rubratoxin A
